Organism: Saccharomyces cerevisiae S288C
EC: 2.4.1.109
Location: Endoplasmic reticulum membrane; Multi-pass membrane protein
General function: Involved in mannosyltransferase activity
Specific function: Transfers mannose from Dol-P-mannose to Ser or Thr residues on proteins. Seems to be active on GAS1

Reactions:
dolichyl D-mannosyl phosphate => dolichyl phosphate + hydron + mannan

Pathways:
O-Mannosyl glycan biosynthesis (ec00514)

Metabolites:
dolichyl D-mannosyl phosphate

Gene Ontology:
Component: cell part; membrane
Function: catalytic activity; transferase activity; transferase activity, transferring glycosyl groups; transferase activity, transferring hexosyl groups; mannosyltransferase activity
Process: metabolic process; macromolecule metabolic process; macromolecule modification; protein modification process; protein amino acid glycosylation; protein amino acid O-linked glycosylation

References:
PMID 8585318, PMID 8641269, PMID 8918452, PMID 14562106, PMID 16847258, PMID 17213653

Protein: Dolichyl-phosphate-mannose--protein mannosyltransferase 4 (PMT4, YJR143C, UniProt P46971)